Cross-Activation of Hemichannels/Gap Junctions and Immunoglobulin-Like Domains in Innate–Adaptive Immune Responses
Cross-Activation of Hemichannels/Gap Junctions and Immunoglobulin-Like Domains in Innate–Adaptive Immune Responses. Jiang-Hui Meng, et al. Front Immunol. 2022;13:882706. PMC9334851, F1

Cxs and Panx1 on the immunological cell surface and their mutual interaction with IGLDCPs. (A) Cxs and Panx1 localize at the cell surface. Cxs and Panx1 HCs have been identified in nine types of APCs and T lymphocytes, primarily for the signaling role of HCs with IGLDCPs in the innate–adaptive immune response (, ). (B) The mutual interaction of HCs and IGLDCPs. Cx43, which interacts with at least 20 IGLDCPs: a The activation of CD4/CD8/CD19 requires Cx43/HC (–). b HepaCAM and CLAM facilitates Cx43 membrane localization and GJIC establishment (–). c GJIC mediates the transcytosis of IgA in CD19+ B cells (). d CD3/CD28/CD40 activate BCR signaling and upregulate IgG expression by Cx43/HC opening (). e The “eating me” signaling pathway is inhibited by CD39/CD73/CD31/CD46/CD47 (, ). f CD25/69 are downregulated by the inhibition of Cx43/HC (). Cxs, connexins; Panx, pannexin; IGLDCP, Ig-like domain-containing protein; HC, hemichannel; APC, antigen-presenting cell.

Candidate Homo sapiens genes, from OCR of the figure and alias matching: PANX1, CLMP, HEPACAM, CD69, CD40, BCR, CD46, CD86, CD4, CD19, CD28, CD47, PCLO
Candidate Mus musculus genes, from OCR of the figure and alias matching: Panx1, Clmp, Hepacam, Cd69, Cd40, Bcr, Cd46, Cd86, Cd4, Cd19, Cd28, Cd47
